MNXR203460: reaction in the MetaNetX namespace

Reaction: 5'-deoxyadenosine + (2R,3R,5S,6R)-6-(ethyl)-2-(S-pantetheinyl)-carbapenam-3-carboxylate + cob(III)alamin + L-methionine = S-adenosyl-L-methionine + (2R,3R,5S,6R)-6-(methyl)-2-(S-pantetheinyl)-carbapenam-3-carboxylate + Methylcobalamin
Mass and charge balanced.
Compounds:
- 5'-deoxyadenosine (MNXM1103313; chebi:17319), C10H13N5O3, charge 0, SMILES C[C@H]1O[C@@H](N2C=NC3=C2N=CN=C3N)[C@H](O)[C@@H]1O
- (2R,3R,5S,6R)-6-(ethyl)-2-(S-pantetheinyl)-carbapenam-3-carboxylate (MNXM1411116; chebi:230522), C20H32N3O7S, charge -1, SMILES CC[C@H]1C(=O)N2[C@H](C(=O)[O-])[C@H](SCCNC(=O)CCNC(=O)[C@H](O)C(C)(C)CO)C[C@@H]12
- cob(III)alamin (MNXM736798; seedM:cpd31979), C62H87CoN13O14P, charge 0, SMILES CC1=C(C)C=C2C(=C1)N1C=[N+]2[C@H]2O[C@H](CO)[C@@H](OP(=O)([O-])O[C@H](C)CNC(=O)CC[C@@]3(C)C4=C(C)C5=[N+]6C(=CC7=C(CCC(N)=O)[C@](C)(CC(N)=O)C8=C(C)C9=[N+]%10[C@@](C)([C@@H]([C@@H]3CC(N)=O)N4[Co-2]16%10N78)[C@@](C)(CC(N)=O)[C@@H]9CCC(N)=O)C(C)(C)[C@@H]5CCC(N)=O)[C@H]2O
- L-methionine (MNXM738804; chebi:57844), C5H11NO2S, charge 0, SMILES CSCC[C@H]([NH3+])C(=O)[O-]
- S-adenosyl-L-methionine (MNXM1363767; chebi:59789), C15H23N6O5S, charge 1, SMILES C[S+](CC[C@H]([NH3+])C(=O)[O-])C[C@H]1O[C@@H](N2C=NC3=C2N=CN=C3N)[C@H](O)[C@@H]1O
- (2R,3R,5S,6R)-6-(methyl)-2-(S-pantetheinyl)-carbapenam-3-carboxylate (MNXM1411115; chebi:230521), C19H30N3O7S, charge -1, SMILES C[C@H]1C(=O)N2[C@H](C(=O)[O-])[C@H](SCCNC(=O)CCNC(=O)[C@H](O)C(C)(C)CO)C[C@@H]12
- Methylcobalamin (MNXM727391; seedM:cpd12878), C63H90CoN13O14P, charge -1, SMILES CC1=C(C)C=C2C(=C1)N1C=[N+]2[C@H]2O[C@H](CO)[C@@H](OP(=O)([O-])O[C@H](C)CNC(=O)CC[C@@]3(C)C4=C(C)C5=[N+]6C(=CC7=C(CCC(N)=O)[C@](C)(CC(N)=O)C8=C(C)C9=[N+]%10[C@@](C)([C@@H]([C@@H]3CC(N)=O)N4[Co-3]16%10(C)N78)[C@@](C)(CC(N)=O)[C@@H]9CCC(N)=O)C(C)(C)[C@@H]5CCC(N)=O)[C@H]2O

The same reaction in each source database:
- Rhea 81911: (2R,3R,5S,6R)-6-(methyl)-2-(S-pantetheinyl)-carbapenam-3-carboxylate + methylcob(III)alamin + S-adenosyl-L-methionine = (2R,3R,5S,6R)-6-(ethyl)-2-(S-pantetheinyl)-carbapenam-3-carboxylate + cob(III)alamin + 5'-deoxyadenosine + L-methionine
